AGE/RAGE pathway
Bos taurus pathway, WikiPathways WP3124
This pathway was inferred from Homo sapiens pathway WP2324 with a 81.0% conversion rate.
Classified as: receptor for advanced glycation end-products signaling pathway

Advanced glycation end products (AGEs) are heterogeneous group of non-enzymatic malliard reaction products of aldose sugar with proteins and lipids. Formation of AGEs is an indicator of one of the many chemical modifications of proteins and DNA that occur within the biological systems. Research over past two decades have implicated the role of AGEs in most of the age-related diseases like Alzheimer's disease, cancer, cardiovascular disease, diabetes, renal disorders, hypertension, stroke, visual impairment and skin disorders. AGEs also modify the skin collagen and accelerates the aging process. In diabetic patients, AGE formation occurs in large scale and manifests with clinical symptoms such as cataract, atherosclerosis, nephropathy and neuropathy.

AGEs are known to bind with different cell surface receptors such as receptor for advanced glycation end products (RAGE), dolichyldiphosphooligosaccharide-protein glycosyltransferase (AGE-R1), protein kinase C substrate, 80KH phosphoprotein (AGE-R2), galectin-3 (AGE-R3), and class A macrophage scavenger receptor types I and II.  RAGE, is the well-studied receptor for AGEs and the signaling events mediated by others are either not been identified or are considered as negative regulators of RAGE signaling. RAGE is an integral membrane protein of the immunoglobulin superfamily. RAGE is constituted of an extracellular domain, a transmembrane domain and a short cytoplasmic domain. RAGE is expressed in a wide range of tissues such as lung, heart, kidney, brain, skeletal muscles, and in different types of cells including endothelial cells, macrophages/monocytes, neutrophils, and lymphocytes. Besides AGEs, RAGE also mediate the effects of its other extracellular ligands namely extracellular high mobility group box-1 (HMGB1), S100 family of calcium binding proteins and amyloid-beta peptide, among many others. Although a large number of advanced glycation end products have been identified in humans, AGE/RAGE signaling ex-vivo is mostly studied using the AGEs such as AGE-modified albumin, N(6)(carboxymethyl)lysine, N(6)(carboxyethyl)lysine and pentosidine.

The signaling events mediated by RAGE are complex due to the diversity of its ligands and their effects in different cell types. Homodimerization of RAGE has been identified to be essential for RAGE signaling. Depending on the intensity and duration of RAGE ligation, specific signaling modules such as ERK1/2, p38 MAPK, CDC42/RAC, SAPK/JNK and NF-κB has been shown to be regulated in different cell types. AGEs have been shown to induce the formation of complexes containing RAGE with DIAPH1, SRC/IRS1/PKC-alpha, TIRAP/MYD88/IRAK4 and RHOA. RAGE-DIAPH1 interaction is required for the activation of RAC1/CDC42 pathway leading to neurite outgrowth and regulation of cytoskeleton.Activation of PKC-alpha through RAGE/SRC/IRS1/PKC-alpha by AGEs has been suggested as a mechanism of insulin resistance in skeletal muscle cells. RAGE also shares the adaptor molecules such as TIRAP, MYD88 and IRAK4 of toll-like receptors and induce the activation of AKT, p38MAPK and NFKB pathways. AGEs have also been shown to induce the formation of complex between RAGE and RHOA. RHOA/ROCK dependent phosphorylation of ezrin/radixin/moesin (ERM) is required for the regulation of gap formation and actin reorganization, and thereby endothelial permeability. However, in tubular cells, AGEs inhibit phosphorylation of ERMs leading to inhibition of tubulogenesis. Similarly, AKT have been shown to be activated by AGEs and induce proliferation of primary acute myeloid leukemia (AML) cells where as phosphorylation of AKT is shown to be inhibited in podocytes leading to FOXO4 activation and apoptosis. The major component of AGE/RAGE signaling is the oxidative stress induced pathways. AGEs induce the oxidative stress through the activation of NADPH oxidases. Increased intracellular oxidative stress leads to stimulation of PKC and ERK1/2, resulting in the translocation and activation of NF-κB and subsequent up regulation of NF-κB dependent genes which ultimately produce deleterious effects to cells. 
Please access this pathway at NetSlim database.

Steps of the pathway (the order is not curated; it follows the arrows of the diagram):
1. DDOST -> EGFR {P} (Rai et al., 2012 have also shown that DIAPH1 is required for RAGE signaling induced by S100B, a non-AGE ligand of RAGE.)
2. DDOST -> Internalization (with MSR1 (itself promoted by IR-A (INSR)), LGALS3; dashed line)
3. PIP2 -> PLA2G4A {P} (dashed line)
4. PIP2 -> DAG (promoted by PLC; dashed line)
5. PLA2G4A {P} -> Arachidonic acid (dashed line; In both LLC-PK1 and HK2 cells)
6. Arachidonic acid -| Na+ K+ ATPase (dashed line)
7. Arachidonic acid -> NOX (dashed line)
8. Arachidonic acid -> Neutrophil (dashed line)
9. NOX -> ROS (dashed line)
10. ROS -> SOD1 (dashed line)
11. ROS -> (IKBKB {P}, CHUK {P}) + SP1 (dashed line)
12. ROS -> MAPK14 {P} + (MAPK9 {P}, MAPK8 {P}) + (MAPK3 {P}, MAPK1 {P}) (dashed line)
13. SOD1 -> H2O2 (dashed line)
14. H2O2 -> Mitochondrial (dashed line)
15. MAPK14 {P} -> ROCK1 {P} + (CASP3, CASP8, CASP9) + JUN {P} + ALPL (dashed line)
16. MAPK14 {P} -> (SMAD3 {P}, SMAD2 {P}) (dashed line)
17. MAPK14 {P} -> ATF2 {P} (dashed line)
18. ROCK1 {P} -> MSN {P}
19. MSN {P} -> Rearrangement of the actin cytoskeleton (with EZR {deP, P}; dashed line)
20. (SMAD3 {P}, SMAD2 {P}) -> (SMAD3 {P}, SMAD2 {P}) (dashed line)
21. DAG -> PRKCA {P} (dashed line)
22. DIAPH1 -> RAC1 {Gg, GTP} (dashed line)
23. DIAPH1 -> CDC42 {GTP} (dashed line)
24. RAC1 {Gg, GTP} -> NCF1 {P} (dashed line)
25. RAC1 {Gg, GTP} -> Neurite (with CDC42 {GTP}; dashed line)
26. SHC1 {P} -> INHBB {GTP} (dashed line)
27. INHBB {GTP} -> RAF1 {P} (dashed line)
28. RAF1 {P} -> MAP2K1 {P} (dashed line)
29. MAP2K1 {P} -> MAPK1 {P} (dashed line)
30. Ca2+ -> PRKCB (dashed line)
31. PRKCB -> NCF1 {P} (dashed line)
32. RHOA {GTP} -> ROCK1 {P} (dashed line)
33. NOS3 -> Endothelial cell (dashed line)
34. IRAK4 -> MAPK14 {P} + AKT1 {deP, P} (dashed line)
35. PRKCZ -> AGER {P}
36. IKBKB {P} -> BIKBA (NFKBIA) {P, Ub} (dashed line)
37. BIKBA (NFKBIA) {P, Ub} -> RELA {P}
38. BIKBA (NFKBIA) {P, Ub} -> NFKB1 {P}
39. RELA {P} -> RELA {P} (dashed line)
40. NFKB1 {P} -> NFKB1 {P} (dashed line)
41. INOS (NOS2) -> NO (dashed line)
42. NO -> (CASP3, CASP8, CASP9) (dashed line)
43. (CASP3, CASP8, CASP9) -> Apoptosis in (dashed line)
44. STAT5A {P} <-> STAT5B {P} (with JAK2 {P}; dashed line)
45. STAT5A {P} -> Renal cellular hypertrophy (dashed line)
46. CYCS [mitochondria] -> CYCS (dashed line)
47. CYCS -> (CASP3, CASP8, CASP9) (dashed line)
48. MT [mitochondria] => CY
49. Degradation cleaves BIKBA (NFKBIA) {P, Ub} (dashed line)
50. AKT1 {deP, P} -> FOXO1 {deP} (dashed line)
51. AKT1 {deP, P} -> FOXO4 (dashed line)
52. AKT1 {deP, P} -> Cell proliferation (dashed line)
53. FOXO1 {deP} -> FOXO1 (dashed line)
54. FOXO4 -> FOXO4 (dashed line)
55. FOXO4 -> Apoptosis in (dashed line)
56. (MAPK3 {P}, MAPK1 {P}) -> (SMAD3 {P}, SMAD2 {P}) (dashed line)
57. (MAPK3 {P}, MAPK1 {P}) -> ATF2 {P} (dashed line)
58. (MAPK3 {P}, MAPK1 {P}) -> HIF1A (dashed line)
59. HIF1A -> HIF1A (dashed line)
60. (MAPK9 {P}, MAPK8 {P}) -> (CASP3, CASP8, CASP9) (dashed line)
61. (MAPK9 {P}, MAPK8 {P}) -> ATF2 {P} + JUN {P} (dashed line)
62. EZR {deP, P} -> Inhibition of (dashed line)
63. SP1 -> SP1 (dashed line)
64. ALPL -> Osteogenic (dashed line)
65. SRC {P} -> SRC {P}
66. SRC {P} -> ROS (dashed line)

Also drawn, without a connecting line: IRS1; PRKCD {P}; MYD88; CHUK {P}; Protein; MAPK8 {P}; MAPK3 {P}; MAPK9 {P}; CASP3; SMAD2 {P}; CASP8; SMAD3 {P}; CASP9

Gene products (67): MAPK9, SMAD3, MAPK3, STAT5B, IKBKB, AGER, CDC42, RAC1, RHOA, CASP3, IRS1, PRKCA, MYD88, IRAK4, MSN, TIRAP, ROCK1, INHBB, SRC, MAPK1, FOXO1, SP1, NFKB1, RELA, AKT1, MAPK14, MAPK8, FOXO4, JAK2, STAT1, STAT3, CHUK, CASP8, NFKBIA, SMAD2, DIAPH1, PLA2G4A, ATF2, JUN, CASP9, MAP2K1, RAF1, ALPL, NCF1, STAT5A, NOS2, NOS3, PRKCB, PRKCZ, CEL, CYCS, SOD1, SHC1, EGFR, DDOST, MSR1, INS, INSR, HIF1A, EZR, LGALS3, PRKCD, MMP2, MMP14, MMP13, MMP9, MMP7

Diagram labels: AGE/RAGE Signaling Pathway; Prostaglandin E2; Released from; Placenta and; gestational membranes; Chondrocytes; and; LEGEND; AGE removal; Protein; Small molecules; Protein-protein interaction (PPI); burst; Dissociation of PPI; Leads to; increased; Dephosphorylation; permeability; Transport; transition; Induced catalysis; dysfunctions; Enzyme complex or; Enzyme; specific component unknown; Proteins activated (identified by assays); Mitogeneis in NRK-49F cells; Cytoplasm; Nucleus; Mitochondria; Phosphorylated state; deP; Dephosphrylated state; Ubiquitinated state; Geranylgeranylated state; TGF-beta; independent; outgrowth; Regulation of; cytoskeleton; Fibroblasts; Osteoblasts; Retinal pericytes; INS-1 cells; T-cells; Neuroblastoma cells; tubulogenesis of; Renal proximal tubular cells; proximal tubule cells; Microglial cells; Podocytes; Calcification of smooth muscle cells; Tubular epithelium myofibroblast transition; Increase in monolayer permeability; Dissolution of gap junctions in human hepatoma cells; Formation of F-actin stress fibers; differentiation; Inhibition of proliferation and migration of; of VSMCs; Monocyte adhesion to retinal endothelial cells; Endothelial cell permeability; bone marrow mesenchymal stem cells
References:
- Sakaguchi M et al. (2011) TIRAP, an adaptor protein for TLR2/4, transduces a signal from RAGE phosphorylated upon ligand binding. PLoS One. PMID 21829704
- Lin FL et al. (2010) Advanced glycation end products down-regulate gap junctions in human hepatoma SKHep 1 cells via the activation of Src-dependent ERK1/2 and JNK/SAPK/AP1 signaling pathways. J Agric Food Chem. PMID 20681653
- Mamputu JC et al. (2004) Advanced glycation end-products increase monocyte adhesion to retinal endothelial cells through vascular endothelial growth factor-induced ICAM-1 expression: inhibitory effect of antioxidants. J Leukoc Biol. PMID 15020646
- Alikhani Z et al. (2005) Advanced glycation end products enhance expression of pro-apoptotic genes and stimulate fibroblast apoptosis through cytoplasmic and mitochondrial pathways. J Biol Chem. PMID 15590648
- Li JH et al. (2004) Advanced glycation end products induce tubular epithelial-myofibroblast transition through the RAGE-ERK1/2 MAP kinase signaling pathway. Am J Pathol. PMID 15039226